The Proteosomal Beta-Barrel NanoPore (P-BB-NP) Family (TC 1.D.253)

Transporter Classification Database family. Class 1: Channels/Pores; subclass 1.D: Non-Ribosomally Synthesized Channels.

The Proteosomal Beta-Barrel NanoPore (P-BB-NP) Family

Zhang et al. 2021 used bottom-up fabrication to synthesize a proteasome-nanopore that unravels and processes single proteins. The precise assembly and engineering of molecular machines capable of handling biomolecules play crucial roles in most single-molecule methods. Zhang et al. 2021 used components from all three domains of life to fabricate an integrated multiprotein complex that controls the unfolding and threading of individual proteins across a nanopore. This 900 kDa multicomponent device was made in two steps. First, a stable and low-noise β-barrel nanopore sensor was designed by linking the transmembrane region of bacterial protective antigen to a mammalian proteasome activator. An archaeal 20S proteasome was then built into the artificial nanopore to control the unfolding and linearized transport of proteins across the nanopore. This multicomponent molecular machine opens the door to two approaches in single-molecule protein analysis, in which selected substrate proteins are unfolded, fed to into the proteasomal chamber and then addressed either as fragmented peptides or intact polypeptides. In the descriptions presented below, the numbered references and figures referred to are cited in Zhang et al. 2021 and can be found there.

Membrane-spanning channels and pores have key roles in cellular processes and in biotechnological applications such as nanopore DNA sequencing1. A nanopore protein sequencing device requires the unravelling of a protein and the recognition of individual amino acids by ionic currents as the polypeptide is transported across the nanopore. Several studies have revealed that tiny differences between molecules can be identified by nanopore currents27, suggesting that amino acid recognition should be a tractable problem. One of the main remaining challenges is to design a nanopore sensor capable of unfolding proteins without influencing the ionic signal8,9. Small transmembrane proteins have been designed to control the passive transport of ions across membranes, including a synthetic ion channel10, a four-helix divalent metal-ion transporter11, membrane-spanning pores12,13 and a DNA-scaffolded pore14. However, the ability to design nanopores with an integrated biopolymer handling unit had not previously been designed. Such devices would add a new dimension to the protein engineering field, and allow designing next-generation nanopore sensors for biopolymer analysis. Advances in this field, nonetheless, have been hampered for a number of reasons. Usually, molecular machines form multimeric complexes that require complex post- and co-translational assembly15. The latter is particularly challenging because all components must be soluble, unprocessed by proteases, and co-expressed at similar levels. The introduction of artificial transmembrane regions provides an additional challenge as it reduces the solubility of the individual component and it can prevent proper assembly. Moreover, the design of the interface between the hydrophobic transmembrane polypeptides and the hydrophilic components remained unexplored prior to the study of Zhang et al. 2021. Finally, in order to obtain a functional device, the nanopore must remain constantly open, and the operation of the molecular machine should not occlude the nanopore sensor.

Zhang et al. 2021 addressed these challenges and fabricated in two steps a 42-component 900 kDa integrated nanopore sensor that consists of three co-assembled proteins. In the first step, aided by molecular dynamic simulations, a strategy to design artificial nanopores from a soluble protein with a toroid shape (Fig. 1a-d). The designed synthetic nanopores showed an activity and electrical proprieties identical to the nanopores found in nature. In the second step, the multiprotein 20S proteasome from Thermoplasma acidophilum 16 was incorporated into the artificial nanopore (Fig. 1e-h). This design allowed two approaches to single-molecule protein analysis including sequencing. In the chop-and-drop mode, unfolded proteins are first degraded by the proteasome, and the resulting fragments are delivered to the nanopore. In the thread-and-read mode, intact substrates are detected as they translocate across the nanopore. Notably, the activity of the proteasome and the protein unfolding step did not have an influence on the ionic signal (Zhang et al. 2021).

Figure 1: An external file that holds a picture, illustration, etc. Object name is EMS135527-f001.jpg Design of a proteasome nanopore.

a, Structure of mouse REG (PDB ID: 5MSJ). b, Sticks diagram of the structure of serine-serine-glycine (SSG)14 linker. c, Ribbon diagram of the structure of anthrax protective antigen (PDB ID: 3J9C). The transmembrane region of the protective antigen is in red. d, Structure of the REG-nanopore enhanced by molecular dynamics simulations. REG (a) was genetically fused to the transmembrane region of the protective antigen (c) via a short linker (b). e and f, Structure of the T. acidophilum proteasome α-and β-subunit (PDB ID: 1YA7). g, REG-nanopore was genetically fused to α-subunit of T. acidophilum proteasome. h, Structure of the designed proteasome-nanopore refined by MD simulations. i, Structure of VATΔN (PDB ID: 5G4G).